eys (ZFIN:ZDB-GENE-130530-959)
Organism: Danio rerio
Type: Gene Ontology causal activity model

Annotated activities:
- eys acts causally upstream of or within retinal cone cell development [mutant phenotype: PMID 28378834]
- eys acts causally upstream of or within photoreceptor cell maintenance [mutant phenotype: PMID 28378834]
- eys acts causally upstream of or within actin filament organization [mutant phenotype: PMID 28378834]
- eys acts causally upstream of or within visual perception [mutant phenotype: PMID 28378834]
- eys acts causally upstream of or within photoreceptor cell outer segment organization [mutant phenotype: PMID 30052645]